Signaling pathway through co-receptors of CD44
A Narrative Review on CD44’s Role in Glioblastoma Invasion, Proliferation, and Tumor Recurrence. Akihiro Inoue, et al. Cancers (Basel). 2023 Oct;15(19). PMC10572085, F4

The signaling pathway through co-receptors of CD44. The CD44v6 isoform has a co-receptor in the variant region of the CD44 ectodomain. Vascular endothelial growth factor (VEGF) and hepatocyte growth factor (HGF) can bind to the co-receptor. VEGF bound to the co-receptor further binds to the VEGF receptor (VEGFR), forming a ternary complex of CD44v6-VEGF-VEGFR to promote angiogenesis. VEGFR and cMET form a heterodimer and suppress migratory activity via the interaction of HGF and cMET. In contrast, the binding of VEGF to CD44 is inhibited by the anti-VEGF antibody bevacizumab, and thus, CD44v6 does not form the heterodimer of VEGFR and cMET and a homodimer with cMET is instead generated. HGF then binds to the co-receptor of CD44 instead of VEGF, creating a CD44v6-HGF-cMET ternary complex. This stimulates the Ras signaling pathway, resulting in increased motility.

Text mining of the figure suggests these Homo sapiens genes: VEGFA, VEGFB, VEGFC, VEGFD, PGF, MET, KDR, FLT1, FLT4, ETV5, EZR, RDX, MSN, HGF, IL6, SOS1, SOD1, KRAS, HRAS, NRAS
